Organism: Clostridium botulinum A str. ATCC 3502
Source: RegPrecise 3
Regulator type: RNA regulatory element
Size: 3 genes in 3 operons
Method: comparative genomics reconstruction; positions are relative to the first gene's start codon

Regulated operons:
- COG1971. Element: TAATGAGTATGAGGG... at -183 (score 39.2). Genes: COG1971 (CBO1290): Putative membrane protein, COG1971.
- atcL. Element: ATGTGTTATTAAAAG... at -412 (score 46.4). Genes: atcL (CBO1545): Calcium-transporting ATPase (EC 3.6.3.8).
- atcL. Element: TCATGAAGACAAGGG... at -240 (score 69.3). Genes: atcL (CBO0532): Calcium-transporting ATPase (EC 3.6.3.8).

Regulon: yybP-ykoY regulon
Regulator family: RF00080
Regulog: yybP-ykoY - Clostridiaceae
